varespladib
Crotalus adamanteus, Comparative Toxicogenomics Database, MeSH C117948

Effects on cell and tissue processes:
- varespladib results in decreased phospholipase A2 activity (PMID 27571102)
